MNXR171609: reaction in the MetaNetX namespace

Reaction: reduced [NADPH--hemoprotein reductase] + (2R,3R)-dihydrokaempferol + O2 = oxidized [NADPH--hemoprotein reductase] + (2R,3R)-dihydroquercetin + H2O
Not balanced or not checked.
Compounds:
- reduced [NADPH--hemoprotein reductase] (MNXM1090405; rheaG:11964)
- (2R,3R)-dihydrokaempferol (MNXM1125; chebi:15401), C15H12O6, charge 0, SMILES O=C1C2=C(O)C=C(O)C=C2O[C@H](C2=CC=C(O)C=C2)[C@H]1O
- O2 (MNXM735438; chebi:15379), O2, charge 0, SMILES O=O
- oxidized [NADPH--hemoprotein reductase] (MNXM1090406; rheaG:11965)
- (2R,3R)-dihydroquercetin (MNXM1370060; chebi:17948), C15H12O7, charge 0, SMILES O=C1C2=C(O)C=C(O)C=C2O[C@H](C2=CC=C(O)C(O)=C2)[C@H]1O
- H2O (WATER; mnx:WATER), H2O, charge 0, SMILES [H]O[H]

The same reaction in each source database:
- Rhea 61112: (2R,3R)-dihydrokaempferol + reduced [NADPH--hemoprotein reductase] + O2 = (2R,3R)-dihydroquercetin + oxidized [NADPH--hemoprotein reductase] + H2O + H(+)
